Reaction: H(+) (MNXM1) + 3-(2-formyl-6-hydroxy-4-methylphenyl)-8-hydroxy-1,4-dioxonaphthalene-2-carboxylate (MNXM9973) = dehydrorabelomycin (MNXM5118) + O2 (MNXM735438)
Mass and charge balanced.
Compounds:
- H(+) (MNXM1; mnx:PROTON), H, charge 1, SMILES [H+]
- 3-(2-formyl-6-hydroxy-4-methylphenyl)-8-hydroxy-1,4-dioxonaphthalene-2-carboxylate (MNXM9973; metacycM:CPD-12957), C19H11O7, charge -1, SMILES CC1=CC(O)=C(C2=C(C(=O)[O-])C(=O)C3=C(O)C=CC=C3C2=O)C(C=O)=C1
- dehydrorabelomycin (MNXM5118; chebi:31461), C19H12O5, charge 0, SMILES CC1=CC2=CC(O)=C3C(=O)C4=C(C=CC=C4O)C(=O)C3=C2C(O)=C1
- O2 (MNXM735438; chebi:15379), O2, charge 0, SMILES O=O

The same reaction in each source database:
- MetaCyc: dehydrorabelomycin + dioxygen => H+ + 3-(2-formyl-6-hydroxy-4-methylphenyl)-8-hydroxy-1,4-dioxonaphthalene-2-carboxylate
- ModelSEED: O2 + Dehydrorabelomycin = H+ + 3-(2-formyl-6-hydroxy-4-methylphenyl)-8-hydroxy-1,4-dioxonaphthalene-2-carboxylate

Names: RXN-11984.c

Source identifiers: MetaCyc RXN-11984, ModelSEED rxn22292
MetaNetX MNXR117274
